Organism: Pectobacterium carotovorum subsp. carotovorum (strain PC1)

Member: Undecaprenyl phosphate-alpha-4-amino-4-deoxy-L-arabinose arabinosyl transferase, gene arnT (PC1_2924), UniProt C6DAW3, EC 2.4.2.43
  4-amino-4-deoxy-alpha-L-arabinopyranosyl di-trans,octa-cis-undecaprenyl phosphate + lipid IVA = lipid IIA + di-trans,octa-cis-undecaprenyl phosphate.
  Location: Cell inner membrane; Multi-pass membrane protein
  Function: Catalyzes the transfer of the L-Ara4N moiety of the glycolipid undecaprenyl phosphate-alpha-L-Ara4N to lipid A. The modified arabinose is attached to lipid A and is required for resistance to polymyxin and cationic antimicrobial peptides.
  Evidence for the pathway: by sequence model

Pathway: 4-amino-4-deoxy-beta-L-arabinose-lipid A biosynthesis (lipopolysaccharide metabolism) in Pectobacterium carotovorum subsp. carotovorum (strain PC1).
